MNXR135223: Corticosterone,reduced-adrenal-ferredoxin:oxygen oxidoreductase (18-hydroxylating)

Reaction: an oxidized adrenodoxin + 18-hydroxycorticosterone + H2O = corticosterone + O2 + a reduced  adrenodoxin
Not balanced or not checked.
Compounds:
- an oxidized adrenodoxin (MNXM1195; metacycM:Oxidized-adrenal-ferredoxins), Fe2S2*8, charge 2, SMILES [*][*][Fe+3]1([*][*])[S-2][Fe+3]([*][*])([*][*])[S-2]1
- 18-hydroxycorticosterone (MNXM1519; chebi:16485), C21H30O5, charge 0, SMILES C[C@]12CCC(=O)C=C1CC[C@@H]1[C@@H]2[C@@H](O)C[C@]2(CO)[C@@H](C(=O)CO)CC[C@@H]12
- H2O (WATER; mnx:WATER), H2O, charge 0, SMILES [H]O[H]
- corticosterone (MNXM730568; chebi:16827), C21H30O4, charge 0, SMILES C[C@]12C[C@H](O)[C@H]3[C@@H](CCC4=CC(=O)CC[C@@]43C)[C@@H]1CC[C@@H]2C(=O)CO
- O2 (MNXM735438; chebi:15379), O2, charge 0, SMILES O=O
- a reduced  adrenodoxin (MNXM804; metacycM:Reduced-adrenal-ferredoxins), Fe2S2*8, charge 1, SMILES [*][*][Fe+2]1([*][*])[S-2][Fe+3]([*][*])([*][*])[S-2]1
EC numbers: 1.14.15.4 (steroid 11beta-monooxygenase); 1.14.15.5 (corticosterone 18-monooxygenase)

The same reaction in each source database:
- ModelSEED rxn06351 (Corticosterone,reduced-adrenal-ferredoxin:oxygen oxidoreductase (18-hydroxylating); (18-hydroxylating); Corticosterone,reduced-adrenal-ferredoxin:oxygen oxidoreductase; R03262): O2 + Corticosterone + Reduced adrenodoxin = H2O + 18-Hydroxycorticosterone + Oxidized adrenodoxin
